Candidate Homo sapiens genes, from OCR of the figure and alias matching: WSB1, USP20, UCHL1, USP8, FH

Caption: Oxygen- and hydroxylase-dependent mechanisms regulating hypoxia-inducible factor 1 (HIF-1) activity. PI3K: phosphoinositide 3-kinase; PKC: protein kinase C; HDAC: histone deacetylase; PHD: prolyl hydroxylase; VHL: von Hippel-Lindau; FIH-1: factor inhibiting HIF-1; CBP: CREB binding protein; SDH: succinate dehydrogenase; FH: fumarate hydratase; IDH3: isocitrate dehydrogenase 3; USP20: ubiquitin specific peptidase 20; VDU2: von Hippel-Lindau protein-interacting deubiquitinating enzyme-2; USP8: ubiquitin specific peptidase 8; UCHL1: ubiquitin C-terminal hydrolase L1; WSB1: tryptophan-aspartic acid (WD) repeat and suppressor of cytokines signaling (SOCS) box-containing 1. Black arrows show regulatory steps of HIF-1 activity, and red arrows and blue T bars show positive and negative impacts on them, respectively.
Paper: HIF-1-Dependent Reprogramming of Glucose Metabolic Pathway of Cancer Cells and Its Therapeutic Significance. Ayako Nagao, et al. Int J Mol Sci. 2019 Jan;20(2):238. PMC6359724, F1
Pathway figure: Oxygen- and hydroxylase-dependent mechanisms regulating hypoxia-inducible factor 1 (HIF-1) activity
